iECP_1309: Benzoate degradation
Organism: Escherichia coli 536
1 reaction and 1 gene.

1. 3-oxoadipyl-CoA thiolase, EC 2.3.1.16, 2.3.1.174
   Coenzyme A + 3-Oxoadipyl-CoA → Acetyl-CoA + Succinyl-CoA  (cytosol)
   Genes: ECP_2857